D-galactonate degradation in Xanthomonas campestris pv. campestris (strain 8004)

Class: Carbohydrate acid metabolism

Sub-pathway: D-glyceraldehyde 3-phosphate and pyruvate from D-galactonate
Step 1 of 3: D-galactonate dehydratase, gene dgoD (XC_2488), UniProt Q4UTT5, EC 4.2.1.6
  D-galactonate = 2-dehydro-3-deoxy-D-galactonate + H2O [RHEA:18649]
  Cofactors: Mg(2+)
  Function: Catalyzes the dehydration of D-galactonate to 2-keto-3-deoxy-D-galactonate.
  Evidence for the pathway: by sequence model
